Arabidopsis thaliana: enzymatic reactions outside pathways, EC 2.4 (part 2 of 3)

Source: AraCyc

Reactions (part 2 of 3):
- UDP-α-D-glucose + a sterol => a sterol 3-β-D-glucoside + UDP + H+ (EC 2.4.1.173; STEROL-GLUCOSYLTRANSFERASE-RXN)
   enzyme: sterol 3beta-glucosyltransferase, encoded by AT5G24750
   enzyme: 3β-hydroxy sterol glucosyltransferase, encoded by UGT80A2 (AT3G07020); located in plasma membrane (sensu Viridiplantae); evidence: PMID 17324374, 19641030, 9349281. Note: UGT80A2 can be classified as a UDP-glucose:sterol-glucosyltransferase based on direct in vitro assays [PMID 9349281, 17324374] as well as evidence that ugt80a2 mutant plants have reduced steryl glycoside and acyl steryl glycoside levels. Steryl glycosides are commonly found in plant membranes but their biological functions remain poorly understood [PMID 19641030]. UGT80A2 accepts a broad range of sterol substrates and showed the highest activity with transandrosterone. But, it also acts with 3-β-hydroxyandrost-5-en-17-one, pregnenolone, sitosterol, stigmasterol, deactyl 16-DPA,, 3-β-16,17-α-epoxypregnenolene, brassicasterol, and ergosterol. Unlike the related SGTL1 from Withania somnifera, UGT80A2 also acts on cholesterol and 5-α-cholestan-3β-ol. In addition, UGT80A2 did not accept any sugar donors other than UDP-D-glucose. ugt80a2 mutants have reduced seed size [PMID 19641030] indicating that steryl glucosides are required for optimal growth and development, but their growth is not severely compromised. There is a related 3β-hydroxy sterol glucosyltransferase in Arabidopsis (UGT80B1 (AT1G43620)) that may compensate for the loss of UGT80A2. Experiments show that ugt80a2/b1 double mutants have normal levels of celluose suggesting that steryl glycosides are not required to prime cellulose synthesis. In addition, these double mutants are not more sensitive to cold stress than wild type plants as measured by ion leakage and survival at 4° C. This suggests that reduced steryl glycoside and acyl steryl glycoside levels do not impact Arabidopsis cold acclimation [PMID 19641030].
   enzyme: 3β-hydroxy sterol glucosyltransferase, encoded by UGT80B1 (AT1G43620); located in vacuolar membrane; evidence: PMID 19641030. Note: UGT80B1 can be classified as a UDP-glucose:sterol-glucosyltransferase based on the evidence that ugt80b1 mutant plants have reduced steryl glycoside and acyl steryl glycoside levels. Steryl glycosides are commonly found in plant membranes but their biological functions remain poorly understood [PMID 19641030] ugt80b1 mutants also have reduced seed size, and a transparent testa phenotype[PMID 19641030, 10384728]. The mutant seeds also have reduced levels of suberization and lipid polyester monomers. Consistent with this finding, UGT80B1 appears to be expressed in seed coat, as well as other tissues [PMID 19641030]. UGT80A2 is a closely related 3β-hydroxy sterol glucosyltransferase. ugt80a2/b1 double mutants have normal levels of celluose suggesting that steryl glycosides are not required to prime cellulose synthesis. In addition, these double mutants are not more sensitive to cold stress than wild type plants as measured by ion leakage and survival at 4° C. This suggests that reduced steryl glycoside and acyl steryl glycoside levels do not impact Arabidopsis cold acclimation [PMID 19641030].
- UDP-α-D-glucose + a 1,4-β-D-glucan => a 1,4-β-D-glucan + UDP (EC 2.4.1.168; RXN-12419)
   enzyme: xyloglucan glycosyltransferase, encoded by CSLC4 (AT3G28180); evidence: PMID 11554468, 17488821. Note: Efforts to identify the Golgi-localized glucan synthase responsible for xyloglucan biosynthesis by traditional methods of protein purification have not been successful [PMID 6457048, 8363577]. Because of the structural similarity between the β-linked glycan chains of xyloglucan and those of cellulose, the cellulose synthase-like (CSL) genes were suggested as candidates [PMID 11554468], and several results supported this suggestion [PMID 16574868, 19321749, 20497371]. The CSLC4 gene of Arabidopsis thaliana was found based on its homology with the CSLC gene of Tropaeolum majus (common Nasturium). The CSLC gene is highly upregulated during a growth phase during which nasturium accumulates large quantities of xyloglucan as a storage polysaccharide [PMID 17488821]. The Arabidopsis CSLC4 gene was cloned and expressed in the yeast Pichia pastoris. Even though the protein could be detected in Pichia pastoris cell extracts, no in vitro activity could be measured. However, cells expressing the gene accumulated soluble β-1,4-linked glucans oligosaccharides of between four and six residues in length. Pichia pastoris cells co-expressing both the Arabidopsis thaliana CSLC4 gene and the XXT1 gene (encoding xyloglucan 6-xylosyltransferase 1) accumulated much longer β-1,4-glucans, suggesting that the XT1 and CSLC4 proteins interact directly or indirectly to extend the length of the product [PMID 17488821].
- UDP-α-D-xylose + a [protein with EGF-like domain]-L-serine => a [protein with EGF-like domain]-3-O-(β-D-xylosyl)-L-serine + UDP + H+ (EC 2.4.2.63; RXN-21076)
   enzyme: EGF-domain serine xylosyltransferase, encoded by AT2G45830, AT3G61290, AT1G63420, AT3G61270, AT2G45840, AT3G48980, AT1G07220, AT5G23850, AT3G61280
- UDP-N-acetyl-α-D-glucosamine + a 3-O-[β-D-GlcA-(1→3)-α-D-GlcNAc-(1→4)-β-D-GlcA-(1→3)-β-D-Gal-(1→3)-β-D-Gal-(1→4)-β-D-Xyl]-L-seryl-[protein] => a 3-O-[α-D-GlcNAc-(1→4)-β-D-GlcA-(1→3)-α-D-GlcNAc-(1→4)-β-D-GlcA-(1→3)-β-D-Gal-(1→3)-β-D-Gal-(1→4)-β-D-Xyl]-L-seryl-[protein] + UDP + H+ (EC 2.4.1.224; 2.4.1.224-RXN)
   enzyme: glucuronosyl-N-acetylglucosaminyl-proteoglycan 4-alpha-N-acetylglucosaminyltransferase, encoded by AT1G80290
- UDP-β-L-arabinofuranose + a [protein]-trans-4-hydroxy-L-proline => a [protein]-trans-4-(β-L-arabinofuranosyl)oxy-L-proline + UDP + H+ (EC 2.4.2.58; RXN-15011)
   enzyme: hydroxyproline O-arabinosyltransferase, encoded by AT3G01720, HPAT3 (AT5G13500), HPAT2 (AT2G25260)
   enzyme: hydroxyproline O-arbinofuranose transferase, encoded by HPAT1 (AT5G25265); evidence: PMID 24036508. Note: Arabinosylation of hydroxyproline protein residues is a plant-specific process that plays a key role in generating important glycoproteins [PMID 24036508]. HPAT1 is one of three hydroxyproline O-arbinosyltransferases in Arabidopsis thaliana col. Their activty was confirmed by expression in yeast followed by enzyme assays using microsomal fractions [PMID 24036508]. Structural prediction programs sugges that they are type II transmembrane proteins that contain a single transmembrane domain near the N termini. Consistent with its predicted role in hydroxyproline-rich glycoprotein maturation, transiently expressed HPAT1-GFP appears to be present in the cis-Golgi network in Arabidopsis protoplasts [PMID 24036508]. Although there seems to be functional reduncancy between HPAT1 and HPAT2, double mutant analyses reveal that mutations in these genes affect cell wall thickness, flowering time, senecence, and chlorophyll content. Analyses of plants with mutations in HPAT1 and HPAT3 demonstrate an additional role for HPAT1 in pollen tube growth [PMID 24036508].
- UDP-α-D-glucose + a [procollagen]-(5R)-5-O-(β-D-galactosyloxy)-L-lysine => a [procollagen]-(5R)-5-O-[α-D-glucosyl-(1→2)-β-D-galactosyl]-5-hydroxy-L-lysine + UDP + H+ (EC 2.4.1.66; PROCOLLAGEN-GLUCOSYLTRANSFERASE-RXN)
   enzyme: procollagen glucosyltransferase, encoded by AT1G22950, AT1G48740, AT5G43660, AT1G48700
- GDP-β-L-fucose + Man3GlcNAc4-[protein] => a β-D-GlcNAc-(1→2)-α-D-Man-(1→3)-[β-D-GlcNAc-(1→2)-α-D-Man-(1→6)]-[β-D-Xyl-(1→2)]-β-D-Man-(1→4)-β-D-GlcNAc-(1→4)-[α-L-Fuc-(1→3)]-β-D-GlcNAc}-N-Asn-[protein] + H+ + GDP (EC 2.4.1.214; 2.4.1.214-RXN)
   enzyme: glycoprotein 3-alpha-L-fucosyltransferase, encoded by AT1G71990, AT1G49710
   enzyme: α1,3-fucosyltransferase, encoded by FUT11 (AT3G19280); evidence: PMID 15686448, 12770780. Note: The Arabidopsis thaliana FUT11 gene encodes a protein with α1,3-fucosyltransferase activity [PMID 12770780, 15686448]. The gene was heterologously expressed in Pichia pastoris. The purification of the protein by affinity chromatography failed using Ni2+-chelate affinity matrix but was successful when Affi-Gel Blue matrix was used [PMID 12770780]. Use of this method required Triton-X100 for high-salt elution of the overexpressed protein.
- UDP-α-D-glucose + 7-deoxyloganetin => UDP + 7-deoxyloganin + H+ (EC 2.4.1.324; RXN-15236)
   enzyme: UDP-glycosyltransferase 87A2, encoded by UGT87A2 (AT2G30140); located in nucleus; evidence: PMID 22404750
- GDP-α-D-mannose + a glucomannan <=> GDP + a glucomannan (EC 2.4.1.32; 2.4.1.32-RXN)
   enzyme: glucomannan 4-beta-mannosyltransferase, encoded by AT1G23480, AT2G35650, AT5G22740, AT5G03760, AT4G13410, AT1G24070, AT5G16190, AT4G16590, AT3G56000
- GDP-β-L-fucose + an N-acetyl-α-neuraminyl-(2→3)-β-D-galactosyl-(1→3)-N-acetyl-β-D-glucosaminyl-R => a sialyl-Lewis a epitope + H+ + GDP (EC 2.4.1.65; RXN-18257)
   enzyme: 3-galactosyl-N-acetylglucosaminide 4-alpha-L-fucosyltransferase, encoded by AT1G71990
- a long-linear α-D-glucan + phosphate => a long-linear α-D-glucan + α-D-glucopyranose 1-phosphate (EC 2.4.1.1; RXN-1826)
   enzyme: phosphorylase, encoded by AT3G46970. Note: PHS2 (α-glucan phosphorylase 2) is a cytosolic enzyme involved in sucrose biosynthesis in the cytosol. It appears to be indirectly involved in starch degradation. In this process the maltose released from starch degradation in the chloroplast exported via MEX1 is used by DPE2 to attach glucosyl units to the poorly defined class of compounds referred to as Soluble HeteroGlycans (SHG). PHS2 can then liberate this deposited glucose in the form of α-D-glucopyranose 1-phosphate [PMID 16980562, 23393426, 16640603]. This model is supported by the observation that phs2 mutant plants have elevated levels of maltose at night as well as by in vitro and in vivo evidence that PHS2 acts on SHG [PMID 16980562, 16640603].
- GDP-α-D-mannose + β-Glc-(1→4)-Kdo-(2→4)-Kdo-(2→6)-[lipid A] (Brucella) => β-Glc-(1→4)-Kdo-(2→4)-[α-Man-(1→5)]-Kdo-(2→6)-[lipid A] (Brucella) + GDP + H+ (EC 2.4.1; RXN2B4Q-64)
   enzyme: enzyme, encoded by AT1G75420, AT1G19710
- GDP-α-D-mannose + α-D-Man-(1→3)-α-D-Man-(1→3)-α-D-Man-(1→3)-α-D-GlcNAc-PP-Und => β-D-Man-(1→2)-α-D-Man-(1→2)-α-D-Man-(1→3)-α-D-Man-(1→3)-α-D-Man-(1→3)-α-D-Man-(1→3)-αGlcNAc-PP-Und + GDP + H+ (EC 2.4.1; RXN-22101)
   enzyme: enzyme, encoded by AT3G10630
- anthranilate + UDP-α-D-glucose => anthraniloyl-O-glucopyranose + UDP (EC 2.4.1; RXN-11853)
   enzyme: anthranilate glucosyltransferase, encoded by UGT74F2 (AT2G43820); evidence: PMID 12475971, 18385129, 18248508. Note: UGT74F2 is a glucosyltransferase that acts on benzoate and salicylate [PMID 17085977, 11641410]. It also appears to act on anthranilate [PMID 12475971] and 4-aminobenzoate [PMID 18385129]. A closely related enzyme in Arabidopsis, UGT74F1 seems to possess many over-lapping activities, but, it appears to be expressed at a lower level, and does have some biochemical differences. For instance, while UGT74F2 can catalyze the formation of SGE and SAG in vitro, UGT74F1 only appears to promote the formation of SAG [PMID 18248508]. Transcript levels for UGT74F2 are increased in seedlings exposed to salicylate and abscisic acid, but decreased in responde to gibberellic acid [PMID 12475971]. To date, the subcellular localization and precise biological function of UGT74F2 remain unknown, but, given its ability to act upon several different substrates, it may be involved in multiple biochemical pathways in planta. There is in vivo evidence for its participation in salicylic acid modification based on the reduction of SGE and SAG observed in a ugt74f2 mutant [PMID 18248508].
   enzyme: anthranilate glucosyltransferase, encoded by UGT74F1 (AT2G43840); evidence: PMID 12475971, 15352060, 18385129, 18248508. Note: UGT74F1 is a glucosyltransferase that acts on benzoate and salicylate [PMID 17085977, 11641410]. It also appears to act on anthranilate [PMID 12475971], quercetin[PMID 15352060], and 4-aminobenzoate [PMID 18385129]. A closely related enzyme in Arabidopsis, UGT74F2 seems to possess many over-lapping activities, but, it appears to be expressed at a higher level, and does have some biochemical differences. For instance, while UGT74F2 can catalyze the formation of SGE and SAG in vitro, UGT74F1 only appears to promote the formation of SAG [PMID 18248508]. There is in vivo evidence for its participation in salicylic acid modification based on the reduction of SAG observed in a ugt74f1 mutant [PMID 18248508]. To date, the subcellular localization and precise biological function of UGT74F1 remain unknown, but, given its ability to act upon several different substrates, it may be involved in multiple biochemical pathways in planta.
- UDP-α-D-glucose + hydroquinone => arbutin + UDP + H+ (EC 2.4.1.218; 2.4.1.218-RXN)
   enzyme: UDP-glycosyltransferase 72B1, encoded by UGT72B1 (AT4G01070)
   enzyme: UDP-glycosyltransferase, encoded by UGT72B3 (AT1G01420)
   enzyme: hydroquinone glucosyltransferase, encoded by AT1G01390
- UDP-N-acetyl-α-D-glucosamine + (S)-malate => (S)-malyl N-acetyl-α-D-glucosaminide + UDP + H+ (EC 2.4.1; RXN8J2-1)
   enzyme: enzyme, encoded by AT3G15940
- CMP-3-deoxy-β-D-manno-octulosonate + an α-Kdo-(2→6)-[lipid IVA] => an α-Kdo-(2->4)-α-Kdo-(2->6)-[lipid IVA] + CMP + H+ (EC 2.4.99.13; RXN-22487)
   enzyme: KDO transferase, encoded by AT5G03770; evidence: PMID 15070398, 18503041. Note: This enzyme is predicted to act as a KDO transferase. Normally this is associated with lipid A modification in bacteria, but it may be involved in the production of the rhamnogalacturonan II (RG-II) pectic fraction of cell walls in Arabidopsis [PMID 18503041].
- a 1,4-α-D-glucan => a glycogen (EC 2.4.1.18; GLYCOGEN-BRANCH-RXN)
   enzyme: 1,4-alpha-glucan branching enzyme, encoded by AT5G03650. Note: BE2 (branching enzyme 2)
   enzyme: 1,4-alpha-glucan branching enzyme, encoded by AT2G36390, AT3G20440
- an isoflavone + UDP-α-D-glucose => an isoflavone-7-O-β-D-glucoside + UDP (EC 2.4.1.170; ISOFLAVONE-7-O-GLUCOSYLTRANSFERASE-RXN)
   enzyme: UDP-glycosyltransferase 73B1, encoded by UGT73B1 (AT4G34138). Note: The Arabidopsis thaliana UGT73B1 gene was shown to encode a protein with glucosyltransferase activity. The enzyme was expressed in E. coli as a GST-fusion protein. The purified protein was assayed for its substrate specificity: the enzyme was shown to catalyze the glucosylation of the naturally-occuring 2-cis-abscisate, as well as its 'unnatural' counterpart (-)-ABA.
- UDP-α-D-glucose + stigmasterol => UDP + stigmasterol 3-O-β-D-glucoside + H+ (EC 2.4.1.173; RXN-12126)
   enzyme: stigmasterol glucosyltransferase, encoded by UGT80A2 (AT3G07020); located in plasma membrane (sensu Viridiplantae); evidence: PMID 17324374, 19641030, 9349281. Note: UGT80A2 can be classified as a UDP-glucose:sterol-glucosyltransferase based on direct in vitro assays [PMID 9349281, 17324374] as well as evidence that ugt80a2 mutant plants have reduced steryl glycoside and acyl steryl glycoside levels. Steryl glycosides are commonly found in plant membranes but their biological functions remain poorly understood [PMID 19641030]. UGT80A2 accepts a broad range of sterol substrates and showed the highest activity with transandrosterone. But, it also acts with 3-β-hydroxyandrost-5-en-17-one, pregnenolone, sitosterol, stigmasterol, deactyl 16-DPA,, 3-β-16,17-α-epoxypregnenolene, brassicasterol, and ergosterol. Unlike the related SGTL1 from Withania somnifera, UGT80A2 also acts on cholesterol and 5-α-cholestan-3β-ol. In addition, UGT80A2 did not accept any sugar donors other than UDP-D-glucose. ugt80a2 mutants have reduced seed size [PMID 19641030] indicating that steryl glucosides are required for optimal growth and development, but their growth is not severely compromised. There is a related 3β-hydroxy sterol glucosyltransferase in Arabidopsis (UGT80B1 (AT1G43620)) that may compensate for the loss of UGT80A2. Experiments show that ugt80a2/b1 double mutants have normal levels of celluose suggesting that steryl glycosides are not required to prime cellulose synthesis. In addition, these double mutants are not more sensitive to cold stress than wild type plants as measured by ion leakage and survival at 4° C. This suggests that reduced steryl glycoside and acyl steryl glycoside levels do not impact Arabidopsis cold acclimation [PMID 19641030].
- GDP-β-L-fucose + a type 2 histo-blood group antigen precursor disaccharide => an H type 2 histo-blood group antigen + GDP + H+ (EC 2.4.1.344; RXN-18235)
   enzyme: α-1,2-fucosyltransferase, encoded by FUT1 (AT2G03220); evidence: PMID 10373113, 11854459, 11743104. Note: Xyloglucan α-1,2-fucosyltransferase is a glycosyltransferase family 37 (GT37) enzyme that adds the terminal fucosyl residue on xyloglucan side chains in many plants. The enzyme was originally was purified from pea epicotyls, and the homologous FUT1 gene was identified in Arabidopsis thaliana [PMID 10373113]. The gene was cloned and expressed in COS cells, and xyloglucan α-1,2-fucosyltransferase activity was demonstrated in the cell extracts [PMID 11854459]. Cell walls of Arabidopsis thaliana mutants lacking KAM1 contain less than 2% of the wild-type amount of fucosylated xyloglucan. Despite this alteration in structure, mur2 plants show a normal growth habit and wall strength [PMID 11854459]. Several related enzymes have been discovered, but do not appear to be involved in xyloglucan synthesis [PMID 11743104].
   enzyme: type 2 galactoside alpha-(1,2)-fucosyltransferase, encoded by AT1G74420, AT2G03210
- UDP-α-D-glucose + oleanolate => oleanolate 3-O-β-D-glucoside + UDP + H+ (EC 2.4.1.368; RXN-19701)
   enzyme: oleanolate 3-O-glucosyltransferase, encoded by AT1G10400, AT2G36770, AT3G53150, AT3G53160
- UDP-α-D-xylose + a xylose/galactose/fucose xyloglucan <=> xyloglucan with an α-D-xylosyl sidechain + UDP (EC 2.4.2.39; 2.4.2.39-RXN)
   enzyme: xyloglucan 6-xylosyltransferase, encoded by AT4G38310, AT4G37690, AT5G07720, AT1G74380, AT2G22900
   enzyme: xyloglucan 6-xylosyltransferase, encoded by XT2 (AT4G02500); evidence: PMID 16982611. Note: This enzyme, which belongs to CAZy glycosyl transferase family GT34, catalyzes the transfer of xylose from UDP-α-D-xylose onto β(1,4)-linked glucan chains The enzyme preferentially adds one xylose to unsubstituted glucans at the fourth position from the reducing end. When using cellopentaose (GGGGG) as substrate the enzyme produced mostly GXGGG, with minor amounts of XGGGG and GGXGG. Activity with cellohexaose was 4-fold higher, and produced GGXGGG [PMID 16982611]. Under high donor concentrations and longer incubation time the enzyme also adds a second xylose at the third position from the reducing end, forming GGXXGG [PMID 16982611]. Very small amounts of tri-xylosylated molecules GXXXGG) were also detected. The Arabidopsis thaliana XXT2 gene was cloned and overexpressed in insect cells, and detergent-slubilized extracts were analyzed for activity [PMID 16982611]. The activities of XXT1 and XXT2 appear identical in vitro.
   enzyme: xyloglucan 6-xylosyltransferase, encoded by XT1 (AT3G62720); evidence: PMID 12032363, 16982611. Note: This enzyme, which belongs to CAZy glycosyl transferase family GT34, catalyzes the transfer of xylose from UDP-α-D-xylose onto β(1,4)-linked glucan chains The enzyme preferentially adds one xylose to unsubstituted glucans at the fourth position from the reducing end. When using cellopentaose (GGGGG) as substrate the enzyme produced mostly GXGGG, with minor amounts of XGGGG and GGXGG [PMID 12032363]. Activity with cellohexaose was 4-fold higher, and produced GGXGGG [PMID 16982611]. Under high donor concentrations and longer incubation time the enzyme also adds a second xylose at the third position from the reducing end, forming GGXXGG [PMID 16982611]. Very small amounts of the tri-xylosylated molecule GXXXGG were also detected. The Arabidopsis thaliana XXT1 gene was cloned and overexpressed in the yeast Pichia pastoris, and the recombinant protein was patially purified and analyzed for activity [PMID 12032363]. A preformed precursor molecule is necessary for the addition of xylose. The enzyme from pea requires a minimum size of five glucose residues, while the enzyme from Arabidopsis requires only four. Large molecules, such as carboxymethyl cellulose, were also used [PMID 12032363]. The activities of XXT1 and XXT2 appear identical in vitro.
- UDP-α-D-galactose + a lactosylceramide => a globotriosylceramide + H+ + UDP (EC 2.4.1.228; 2.4.1.228-RXN)
   enzyme: lactosylceramide 4-alpha-galactosyltransferase, encoded by AT1G61050
- a 1-phosphatidyl-1D-myo-inositol + UDP-N-acetyl-α-D-glucosamine => a 6-(N-acetyl-α-D-glucosaminyl)-1-phosphatidyl-1D-myo-inositol + UDP + H+ (EC 2.4.1.198; 2.4.1.198-RXN)
   enzyme: phosphatidylinositol N-acetylglucosaminyltransferase, encoded by AT3G45100, AT2G39445, AT2G34980, AT3G57170, AT1G73160, AT1G61280
- UDP-α-D-xylose + an anthocyanidin-3-O-β-D-glucoside <=> UDP + an anthocyanidin 3-O-β-D-sambubioside + H+ (EC 2.4.2.51; RXN-13975)
   enzyme: anthocyanidin 3-O-glucoside 2'''-O-xylosyltransferase, encoded by AT3G29630, AT5G54010, AT1G64920, AT5G53990, AT1G50580, AT5G54060, AT4G09500, AT4G27560, AT2G22930, AT1G64910, AT4G27570
- CMP-3-deoxy-β-D-manno-octulosonate + a lipid IVA => an α-Kdo-(2→6)-[lipid IVA] + CMP + H+ (EC 2.4.99.12; RXN-22486)
   enzyme: KDO transferase, encoded by AT5G03770; evidence: PMID 15070398, 18503041. Note: This enzyme is predicted to act as a KDO transferase. Normally this is associated with lipid A modification in bacteria, but it may be involved in the production of the rhamnogalacturonan II (RG-II) pectic fraction of cell walls in Arabidopsis [PMID 18503041].
- CMP-N-acetyl-β-neuraminate + an N-acetyl-α-neuraminyl-(2→3)-β-D-galactosyl-R => an N-acetyl-α-neuraminyl-(2→8)-N-acetyl-α-neuraminyl-(2→3)-β-D-galactosyl-R + CMP + H+ (EC 2.4.3.8; 2.4.99.8-RXN)
   enzyme: alpha-N-acetylneuraminate alpha-2,8-sialyltransferase, encoded by AT1G08660
- hypoxanthine + 5-phospho-α-D-ribose 1-pyrophosphate => IMP + pyrophosphate (EC 2.4.2.8; HYPOXANPRIBOSYLTRAN-RXN)
   enzyme: hypoxanthine phosphoribosyltransferase, encoded by HGPT (AT1G71750); evidence: PMID 17635220. Note: The HGPT enzyme is capable of acting on two different purine substrates, guanine and hypoxanthine, with a higher affinity for the former. Similar to related proteins in humans and yeast, this protein does not act on xanthine in vitro [PMID 17635220]. In addition to working on two substrates, it can catalyze reactions in both directions, however, analysis of the recombinant enzyme indicates that it prefers to catalyze the addition of phosphate to guanine and hypoxanthine, rather than the breakdown of guanosine-5'-phosphate and inosine-5'-phosphate [PMID 17635220]. HGPT likely plays a role in purine salvage during plant growth and development. Elevated expression of the HGPT gene and elevated expression and activity of the HGPT protein appear to occur in organs and/or in developmental stages associated with growth or high levels of metabolism [PMID 17635220]. In particular, HGPT appears to play a role in seed germination because mutant plants that lack HGPT have a reduced germination rate [PMID 17635220]. Characterization of a mutant version of HGPT with an altered ATGA-element reveals the potential importance of this region for the formation of the PPi loop [PMID 17635220].
- D-fructofuranose + a nucleoside diphosphate-glucose <=> a nucleoside diphosphate + sucrose + H+ (EC 2.4.1.13; RXN-6222)
   enzyme: Sucrose synthase 4, encoded by SUS4 (AT3G43190); evidence: PMID 17257168
   enzyme: sucrose synthase, encoded by SUS5 (AT5G37180); evidence: PMID 17257168
   enzyme: Sucrose synthase 1, encoded by SUS1 (AT5G20830); evidence: PMID 17257168, 10567234, 14367373, 8220487. Note: Sucrose synthase catalyzes the conversion of sucrose and UDP to UDP-glucose and fructose. Although the cleavage of sucrose by sucrose synthase was shown to be reversible [PMID 14367373], biochemical and physiological studies indicate that sucrose synthase acts only in the breakdown of sucrose in vivo. The SUS1 gene encoding sucrose synthase was isolated from Arabidopsis thaliana. It was shown that during anaerobiosis the increase in SUS1 mRNA levels correlated with an increase in sucrose synthase activity in the roots [PMID 8220487]. At the time of this review the enzyme encoded by SUS1 has not been characterized.
   enzyme: Sucrose synthase 6, encoded by SUS6 (AT1G73370); evidence: PMID 17257168
   enzyme: Sucrose synthase 3, encoded by SUS3 (AT4G02280); evidence: PMID 17257168, 20559653. Note: The SUS3 sucrose synthase appears to play an important role in carbohydrate metabolism during seed maturation. Analyses of a sus3 mutant revealed a deficiency in sucrose synthase activity 18 days after flowering [PMID 20559653]. This is consistent with the observation that SUS3 transcript levels increase significantly during the late maturation stages of seed development [PMID 18635527, 18701523, 20559653, 17257168]. sus3 mutant plants have decreased starch levels during certain periods of embryonic development as well as decreased fatty acid concentrations. Many other metabolic perturbations were also observed in sus3 mutants during seed maturation [PMID 20559653].
   enzyme: Sucrose synthase 2, encoded by SUS2 (AT5G49190); located in cytosol, plastid; evidence: PMID 17257168, 20559653, 10567234. Note: The SUS2 sucrose synthase appears to play an important role in carbohydrate metabolism during seed maturation. Although efforts to directly assay for enzyme activity failed due to problems with enzyme solubility [PMID 17257168], analyses of a sus2 mutant revealed a deficiency in sucrose synthase activity 12 and 15 days after flowering [PMID 20559653]. There are some reports that SUS2 transcript levels are increased in leaves specifically by O(2) deficiency [PMID 10567234] whereas other reports indicate that SUS2 is expressed only in seeds [PMID 20559653]. Further exploration of the expression pattern during seed development indicated that SUS2 transcript and protein levels peak about 15 days after flowering, consistent with the loss of sucrose synthase activity in the sus2 mutant during this time period [PMID 18635527, 18701523, 20559653]. sus2 mutant plants have decreased starch levels during certain periods of embryonic development as well as decreased fatty acid concentrations, but they also have elevated total protein levels from 12 to 15 days after flowering. Many other metabolic perturbations were also discerned during this period of seed maturation [PMID 20559653].
